# Vomilenine
KEGG compound C01761

[Properties]
  Formula: C21H22N2O3
  Exact mass: 350.1630
  Mol weight: 350.41

[Reactions]
  Raucaffricine + H2O <=> Vomilenine + D-Glucose (R03703, EC 3.2.1.125)
  Vinorine + [Reduced NADPH---hemoprotein reductase] + Oxygen <=> Vomilenine + [Oxidized NADPH---hemoprotein reductase] + H2O (R05877, EC 1.14.14.104)
  1,2-Dihydrovomilenine + NADP+ <=> Vomilenine + NADPH + H+ (R05878, EC 1.5.1.32)
  UDP-glucose + Vomilenine <=> UDP + Raucaffricine (R05882, EC 2.4.1.219)
  (20S)-19,20-Dihydrovomilenine + NADP+ <=> Vomilenine + NADPH + H+ (R13383, EC 1.3.1.73)

[Pathways]
  Indole alkaloid biosynthesis (map00901)
  Metabolic pathways (map01100)
  Biosynthesis of secondary metabolites (map01110)

[Modules]
  Ajmaline biosynthesis, geissoschizine => ajmaline (M00979)

[Classification]
  Phytochemical compounds > Alkaloids > Alkaloids derived from tryptophan and anthranilic acid > Indole alkaloids

[Cross-references]
  CAS: 6880-50-8
  PubChem: 4894
  ChEBI: 16408
  KNApSAcK: C00024322 C00024338
  J-GLOBAL: J358.663D
